Reaction: (S)-1-Phenyl-2-propanol + NADP(+) = H(+) + phenylacetone + NADPH
Mass and charge balanced.
Compounds:
- (S)-1-Phenyl-2-propanol (MNXM165354; sabiorkM:25522), C9H12O, charge 0, SMILES C[C@H](O)CC1=CC=CC=C1
- NADP(+) (MNXM5; chebi:58349), C21H25N7O17P3, charge -3, SMILES NC(=O)C1=CC=C[N+]([C@@H]2O[C@H](COP(=O)([O-])OP(=O)([O-])OC[C@H]3O[C@@H](N4C=NC5=C4N=CN=C5N)[C@H](OP(=O)([O-])[O-])[C@@H]3O)[C@@H](O)[C@H]2O)=C1
- H(+) (MNXM1; mnx:PROTON), H, charge 1, SMILES [H+]
- phenylacetone (MNXM4774; chebi:52052), C9H10O, charge 0, SMILES CC(=O)CC1=CC=CC=C1
- NADPH (MNXM738702; chebi:57783), C21H26N7O17P3, charge -4, SMILES NC(=O)C1=CN([C@@H]2O[C@H](COP(=O)([O-])OP(=O)([O-])OC[C@H]3O[C@@H](N4C=NC5=C4N=CN=C5N)[C@H](OP(=O)([O-])[O-])[C@@H]3O)[C@@H](O)[C@H]2O)C=CC1

The same reaction in each source database:
- SABIO-RK: H+ + NADPH + Phenylacetone = NADP+ + (S)-1-Phenyl-2-propanol

Names: alcohol dehydrogenase (NADP(+))
EC numbers: 1.1.1.2 (alcohol dehydrogenase (NADP(+)))
Source identifiers: SABIO-RK 10567
MetaNetX MNXR129836
